MNXR159532: Acylglycerol lipase extracellular nC181d9d12

Reaction: 1 Acyl sn glycerol nC182d9d12 (MNXM1091644) + H2O (WATER) = (9Z,12Z)-octadecadienoate (MNXM1108069) + glycerol (MNXM89612)
Not balanced or not checked.

The same reaction in each source database:
- BiGG MAGLIPA182d9d12ex (Acylglycerol lipase extracellular nC181d9d12): Glycerol + H+ + Linoleic acid (all cis C18:2) n-6 = H2O H2O + 1 Acyl sn glycerol  nC182d9d12
